Conceptual pathway toward composite phosphazene polymersomes for miR-200c delivery via physical encapsulation and ionic interaction and subsequent pH-stimulated release in cancer cells upon protonation
Main-Chain Phosphorus-Containing Polymers for Therapeutic Applications. Paul Strasser, et al. Molecules. 2020 Apr;25(7):1716. PMC7181247, F25

Conceptual pathway toward composite phosphazene polymersomes for miR-200c delivery via physical encapsulation and ionic interaction and subsequent pH-stimulated release in cancer cells upon protonation. Adapted from [], with permission from Elsevier.
